Straboviridae DNA topoisomerase large subunit
KEGG ortholog K26040
Symbol: gp39
EC: 5.6.2.2

Functional classification
* KEGG Orthology (KO) > Brite Hierarchies > Viral protein families > Viral proteins
* Enzymes > 5. Isomerases > 5.6  Isomerases altering macromolecular conformation > 5.6.2  Enzymes altering nucleic acid conformation > 5.6.2.2  DNA topoisomerase (ATP-hydrolysing)
* Viral proteins > dsDNA viruses (phages) > Escherichia phage

Cross-references
* GO: 0003918

References
* Huang WM. Nucleotide sequence of a type II DNA topoisomerase gene. Bacteriophage T4 gene 39. Nucleic Acids Res 14:7751-65 (1986) PMID:3022233
* Stetler GL et al. T4 DNA-delay proteins, required for specific DNA replication, form a complex that has ATP-dependent DNA topoisomerase activity. Proc Natl Acad Sci U S A 76:3737-41 (1979) PMID:226976
